Possible Homo sapiens genes, matched automatically to the figure's text: NGF, TGM2, ABTB2, CLEC3A, MMP7, DBNDD1, FZD9, COL11A2, FGF18, SOX9, FGFR3, NEBL, COL9A2, S100A1, EGR3, ID2, FGF2, LYL1, HNRNPA1, CKS2, UBB, NOTCH1, FGL2, LIPA, SKA3, BUB1, CDC20, PLK4, POMC, RPL14, UBE2C, MMP1, GGH, GDNF, TTK, PCNA, CAPG, ARHGAP15, TACC3, MAL, BID, CCNB2, CDCA2, CCNF, E2F2, CDC25C, POLE2, RAC2, CEP55, RACGAP1, FGR, PRC1, HCK, EXO1, ACTG2, CKAP2
Possible Mus musculus genes, matched automatically to the figure's text: Ngf, Tgm2, Abtb2, Clec3a, Mmp7, Dbndd1, Fzd9, Col11a2, Fgf18, Sox9, Fgfr3, Nebl, Col9a2, S100a1, Egr3, Id2, Fgf2, Col27a1, Lyl1, Hnrnpa1, Cks2, Gmfg, Ubb, Notch1, Fgl2, Lipa, Ska3, Bub1, Cdc20, Plk4, Pomc, Rpl14, Cd8a, Ube2c, Ggh, Gdnf, Ttk, Pcna, Capg, Arhgap15, Tacc3, Cdk1, Mal, Bid, Ccnb2, Cdca2, Ccnf, E2f2, Cdc25c, Pole2, Rac2, Top2a, Cep55, Racgap1, Fgr, Prc1, Hck, Exo1, Actg2, Ckap2, ras

Caption: The molecular networks generated from genes differentially expressed in the injured meniscus with age using GeneGo MetaCore are shown. Pathway analysis showed that genes down-regulated with age represent extracellular matrix development pathways and demonstrate significant interactions with each other (A). In addition, the genes up-regulated with age were also inter-correlated and were associated with either cellular proliferation and inflammation (B) or immune response (C) pathways. Green arrows indicate activation and red arrows indicate inhibition.
Paper: Transcriptome Analysis of Human Injured Meniscus Reveals a Distinct Phenotype of Meniscus Degeneration with Aging. Muhammad Farooq Rai, et al. Arthritis Rheum. ;65(8):10.1002/art.37984. PMC3873730, F3
Pathway figure: Transcriptome Analysis of Human Injured Meniscus Reveals a Distinct Phenotype of Meniscus Degeneration with Aging
